Possible Homo sapiens genes, matched automatically to the figure's text: CBL, USP25, JOSD2, RYR2, UBE2C, USP5

Caption: Involvement of E3 ligases and DUBs in calcium handling. The influx of Ca2+ through voltage-gated Ca2+ channels, such as CaV1.2 and CaV3.2, initiates a cascade of events. The inward Ca2+ current activates RyR2 channels, resulting in the coordinated release of sarcoplasmic reticulum Ca2+. This SR-released Ca2+ contributes significantly to the rise in intracellular Ca2+ concentration that activates myofilaments, facilitating the formation of actin-myosin cross-bridges and driving myocardial contraction. E3 ligases, represented by green rectangles, ubiquitinate specific components in the pathway, while DUBs, depicted as orange rectangles, remove ubiquitin modifications to regulate signaling. DUB: Deubiquitinating enzyme
Paper: Pathological roles of ubiquitination and deubiquitination systems in sepsis-induced myocardial dysfunction. Zhiping Wang, et al. Biomol Biomed. 2025 Jul 1;25(7). PMC12097394, F4
Pathway figure: Involvement of E3 ligases and DUBs in calcium handling
